Alanine and Aspartate Metabolism in Escherichia coli UTI89
Subsystem of iUTI89_1310, a genome-scale metabolic model of Escherichia coli UTI89. It holds 10 reactions and 13 genes.

reaction | equation | compartment | EC | gene rule | PMID
ALAR: Alanine racemase | L-Alanine <-> D-Alanine | cytosol | 5.1.1.1 | dadX or alr | -
DAAD: D-Amino acid dehydrogenase | D-Alanine + Flavin adenine dinucleotide oxidized + H2O -> Flavin adenine dinucleotide reduced + Ammonium + Pyruvate | cytosol | 1.4.99.1 | dadA | -
ALATA_L: L-alanine transaminase | 2-Oxoglutarate + L-Alanine <-> L-Glutamate + Pyruvate | cytosol | 2.6.1.2 | UTI89_C2572 or UTI89_C2711 | -
ASPTA: Aspartate transaminase | 2-Oxoglutarate + L-Aspartate <-> L-Glutamate + Oxaloacetate | cytosol | 2.6.1.1 | aspC | -
ASNNpp: L-asparaginase | L-Asparagine + H2O -> L-Aspartate + Ammonium | periplasm | 3.5.1.38, 3.5.5.4, 3.5.1.1 | ansB | -
VPAMTr_copy2: Valine-pyruvate aminotransferase | 3-Methyl-2-oxobutanoate + L-Alanine -> Pyruvate + L-Valine | cytosol | 2.6.1.66 | avtA | -
ASNN: L-asparaginase | L-Asparagine + H2O -> L-Aspartate + Ammonium | cytosol | 3.5.1.38, 3.5.5.4, 3.5.1.1 | ansA or ybiK | -
ASNS1: Asparagine synthase (glutamine-hydrolysing) | L-Aspartate + ATP + L-Glutamine + H2O -> AMP + L-Asparagine + L-Glutamate + H+ + Diphosphate | cytosol | 6.3.5.4 | asnB | -
ASNS2: Asparagine synthetase | L-Aspartate + ATP + Ammonium -> AMP + L-Asparagine + H+ + Diphosphate | cytosol | 6.3.1.1, 6.3.5.4 | asnA | -
ASPT: L-aspartase | L-Aspartate -> Fumarate + Ammonium | cytosol | 4.3.1.1 | aspA | -

Genes: dadX, alr, UTI89_C2572, UTI89_C2711, ansA, ybiK, ansB, asnB, asnA, aspC, aspA, dadA, avtA